Organism: Homo sapiens

Regulation collected from pathway and interaction resources:
- Signalling regulators without a cited paper, each activates [this gene product]: PPID [KEGG-MEDICUS]

Intercellular roles and location: intracellular, receptor, transmembrane

Target: SLC25A31
Identifier: Q9H0C2
Protein name: ADP/ATP translocase 4